futalosine hydrolase
Rhea reaction RHEA:25904

Enzyme classification: EC 3.2.2.26, futalosine hydrolase
Equation: futalosine + H2O = dehypoxanthine futalosine + hypoxanthine
Left side:
- futalosine [futalosinate]: CHEBI:58863; formula C19H17N4O7, charge -1; SMILES O=C([O-])c1cccc(C(=O)CC[C@H]2O[C@@H](n3cnc4c(=O)[nH]cnc43)[C@H](O)[C@@H]2O)c1
- H2O [water]: CHEBI:15377; formula H2O, charge 0; SMILES O
Right side:
- dehypoxanthine futalosine [dehypoxanthine futalosinate]: CHEBI:58864; formula C14H15O7, charge -1; SMILES O=C([O-])c1cccc(C(=O)CC[C@H]2OC(O)[C@H](O)[C@@H]2O)c1
- hypoxanthine: CHEBI:17368; formula C5H4N4O, charge 0; SMILES O=c1[nH]cnc2nc[nH]c12
Reaction SMILES (left to right): O=C([O-])C1=CC(C(=O)CC[C@H]2O[C@@H](N3/C=N\C4=C3N=CNC4=O)[C@H](O)[C@@H]2O)=CC=C1.[H]O[H]>>O=C([O-])C1=CC(C(=O)CC[C@H]2OC(O)[C@H](O)[C@@H]2O)=CC=C1.O=C1NC=NC2=C1N/C=N\2
Status: approved, chemically balanced.
Cross-references: MetaCyc RXN-9780

Enzymes curated in Swiss-Prot (3 proteins, 3 organisms):
- Acidothermus cellulolyticus (strain ATCC 43068 / DSM 8971 / 11B): mqnB, Futalosine hydrolase (A0LR22; experimental; PMID:21098241)
- Streptomyces coelicolor (strain ATCC BAA-471 / A3(2) / M145): mqnB, Futalosine hydrolase (Q9KXN0; experimental; PMID:21098241)
- Thermus thermophilus (strain ATCC 27634 / DSM 579 / HB8): mqnB, Futalosine hydrolase (Q5SKT7; experimental; PMID:18801996, PMID:19420717)

Literature: PMID:18801996
